Relations of Homo sapiens SMOC1 in Comparative Toxicogenomics Database, through Pathway Commons
This database curates links between chemicals and genes. Its gene-to-gene pairs are inferred by rule, often only because both genes are linked to the same chemical, so the cited papers may not show a direct effect.

SMOC1 has its expression controlled by FGF2 [PMID 37664457]; INS [PMID 28628672]; NOG [PMID 27188386]; PPARA [PMID 19710929].
SMOC1 is affected by 2,3,7,8-tetrachlorodibenzodioxine [PMID 18796159, 20106945, 21570461, 22298810]; 3-isobutyl-1-methyl-7H-xanthine [PMID 28628672]; 4-(N-nitrosomethylamino)-1-(3-pyridyl)butan-1-one [PMID 19038236]; 8-Br-cAMP [PMID 20147733]; CGP 52608 [PMID 28238834]; O-methyleugenol [PMID 32234424]; Resveratrol [PMID 23557933]; T-2 toxin [PMID 31299295, 31863870]; acrylamide [PMID 28959563, 32763439]; aflatoxin B1 [PMID 19770486, 20106945, 21641981]; all-trans-retinoic acid [PMID 20488242, 21934132, 23724009, 23830798]; arsenite(3-) [PMID 23974009]; belinostat [PMID 26272509, 27188386]; benzo[a]pyrene [PMID 19770486, 26238291, 32234424, 35870112]; benzo[a]pyrene diol epoxide I [PMID 20018196, 26238291]; bis(2-ethylhexyl) phthalate [PMID 31163220]; bisphenol A [PMID 28628672, 37664457]; cisplatin [PMID 20705681, 27392435]; copper(II) sulfate [PMID 19549813]; cyclosporin A [PMID 20106945, 25562108, 27989131]; dexamethasone [PMID 28628672]; diallyl trisulfide [PMID 34995734]; dioxygen [PMID 24205000, 26516004]; dorsomorphin [PMID 27188386]; entinostat [PMID 26272509, 27188386].
SMOC1 is affected by ethanol [PMID 31059573]; indometacin [PMID 28628672]; mercury dibromide [PMID 26272509, 27188386]; methylmercury chloride [PMID 28001369]; nickel atom [PMID 25583101]; p-chloromercuribenzoic acid [PMID 26272509, 27188386]; paclitaxel [PMID 20705681]; panobinostat [PMID 26272509, 27188386]; paracetamol [PMID 29067470]; phenylmercury acetate [PMID 26272509, 27188386]; pirinixic acid [PMID 19710929]; silicon dioxide [PMID 25895662]; sodium arsenite [PMID 29301061]; sodium dodecyl sulfate [PMID 31734321]; succimer [PMID 26378955]; temozolomide [PMID 31758290]; trichostatin A [PMID 24935251, 26272509, 27188386]; valproic acid [PMID 23179753, 23527032, 24383497, 24935251, 26272509, 27188386 and 2 more]; vorinostat [PMID 26272509, 27188386].
SMOC1 is in a complex with RORA.